Peroxisomal fatty acid beta oxidation in Caenorhabditis elegans
Subsystem of Yilmaz2016 - Genome scale metabolic model - Caenorhabditis elegans (iCEL1273) (BioModels MODEL1604210000), a genome-scale metabolic model of Caenorhabditis elegans. It holds 29 reactions and 13 genes.

1. Beta oxidation of oleic acid (peroxisomal)
   CoA + H2O + NAD+ + O2 + Octadecenoyl-CoA (n-C18:1CoA) → Acetyl-CoA + H+ + Hydrogen peroxide + NADH + Palmitoleyl-coA  (cytosol)
   Genes: (acox-1.5 or acox-1.1 or acox-1.2 or acox-1.3 or acox-1.4 or F25C8.1 or acox-3 or acox-1.6) and (dhs-28 or maoc-1) and daf-22

2. Beta oxidation of palmitoleic acid (peroxisomal)
   4 CoA + 4 H2O + 4 NAD+ + 3 O2 + Palmitoleyl-coA → 4 Acetyl-CoA + 4 H+ + 3 Hydrogen peroxide + 4 NADH + Octanoyl-CoA (n-C8:0CoA)  (cytosol)
   Genes: (acox-1.5 or acox-1.1 or acox-1.2 or acox-1.3 or acox-1.4 or F25C8.1 or acox-3 or acox-1.6) and F58A6.1 and (dhs-28 or maoc-1) and daf-22

3. Beta oxidation of vaccenic acid (peroxisomal)
   5 CoA + 5 H2O + 5 NAD+ + 4 O2 + Vaccenyl coenzyme A → 5 Acetyl-CoA + 5 H+ + 4 Hydrogen peroxide + 5 NADH + Octanoyl-CoA (n-C8:0CoA)  (cytosol)
   Genes: (acox-1.5 or acox-1.1 or acox-1.2 or acox-1.3 or acox-1.4 or F25C8.1 or acox-3 or acox-1.6) and F58A6.1 and (dhs-28 or maoc-1) and daf-22

4. Beta oxidation of linoleic acid (peroxisomal)
   2 CoA + 2 H2O + 2 NAD+ + 2 O2 + linoleic coenzyme A → 2 Acetyl-CoA + 2 H+ + 2 Hydrogen peroxide + 2 NADH + Intermediary fatty acid C14:2  (cytosol)
   Genes: (acox-1.5 or acox-1.1 or acox-1.2 or acox-1.3 or acox-1.4 or F25C8.1 or acox-3 or acox-1.6) and (dhs-28 or maoc-1) and daf-22

5. Beta oxidation of intermediary fatty acid C14:2 (peroxisomal)
   3 CoA + 3 H2O + 3 NAD+ + 2 O2 + NADPH + Intermediary fatty acid C14:2 → 3 Acetyl-CoA + 2 H+ + 2 Hydrogen peroxide + 3 NADH + NADP+ + Octanoyl-CoA (n-C8:0CoA)  (cytosol)
   Genes: (acox-1.5 or acox-1.1 or acox-1.2 or acox-1.3 or acox-1.4 or F25C8.1 or acox-3 or acox-1.6) and F58A6.1 and decr-1.1 and (dhs-28 or maoc-1) and daf-22

6. Beta oxidation of eicosatrieonic acid (peroxisomal)
   2 CoA + 2 H2O + 2 NAD+ + 2 O2 + dihomo-gamma-linolenyl coenzyme A → 2 Acetyl-CoA + 2 H+ + 2 Hydrogen peroxide + 2 NADH + Intermediary fatty acid C16:3  (cytosol)
   Genes: (acox-1.5 or acox-1.1 or acox-1.2 or acox-1.3 or acox-1.4 or F25C8.1 or acox-3 or acox-1.6) and (dhs-28 or maoc-1) and daf-22

7. Beta oxidation of intermediary fatty acid C16:3 (peroxisomal)
   CoA + H2O + NAD+ + NADPH + O2 + Intermediary fatty acid C16:3 → Acetyl-CoA + Hydrogen peroxide + NADH + NADP+ + Intermediary fatty acid C14:2  (cytosol)
   Genes: (acox-1.5 or acox-1.1 or acox-1.2 or acox-1.3 or acox-1.4 or F25C8.1 or acox-3 or acox-1.6) and F58A6.1 and decr-1.1 and (dhs-28 or maoc-1) and daf-22

8. Beta oxidation of arachidonic acid (peroxisomal)
   2 CoA + 2 H2O + 2 NAD+ + O2 + C20:4-CoA → 2 Acetyl-CoA + 2 H+ + Hydrogen peroxide + 2 NADH + Intermediary fatty acid C16:3  (cytosol)
   Genes: (acox-1.5 or acox-1.1 or acox-1.2 or acox-1.3 or acox-1.4 or F25C8.1 or acox-3 or acox-1.6) and F58A6.1 and (dhs-28 or maoc-1) and daf-22

9. Beta oxidation of eicosatetraeonic acid (peroxisomal)
   2 CoA + 2 H2O + 2 NAD+ + 2 O2 + eicosatetranoyl coenzyme A → 2 Acetyl-CoA + 2 H+ + 2 Hydrogen peroxide + 2 NADH + Intermediary fatty acid C16:4  (cytosol)
   Genes: (acox-1.5 or acox-1.1 or acox-1.2 or acox-1.3 or acox-1.4 or F25C8.1 or acox-3 or acox-1.6) and (dhs-28 or maoc-1) and daf-22

10. Beta oxidation of intermediary fatty acid C16:4 (peroxisomal)
   4 CoA + 4 H2O + 4 NAD+ + 3 O2 + 2 NADPH + Intermediary fatty acid C16:4 → 4 Acetyl-CoA + 2 H+ + 3 Hydrogen peroxide + 4 NADH + 2 NADP+ + Intermediary fatty acid C8:1  (cytosol)
   Genes: (acox-1.5 or acox-1.1 or acox-1.2 or acox-1.3 or acox-1.4 or F25C8.1 or acox-3 or acox-1.6) and F58A6.1 and decr-1.1 and (dhs-28 or maoc-1) and daf-22

11. Beta oxidation of eicosapentanoic acid (peroxisomal)
   2 CoA + 2 H2O + 2 NAD+ + O2 + timnodonyl coenzyme A → 2 Acetyl-CoA + 2 H+ + Hydrogen peroxide + 2 NADH + Intermediary fatty acid C16:4  (cytosol)
   Genes: (acox-1.5 or acox-1.1 or acox-1.2 or acox-1.3 or acox-1.4 or F25C8.1 or acox-3 or acox-1.6) and F58A6.1 and (dhs-28 or maoc-1) and daf-22

12. Beta oxidation of fa17p0iso (peroxisomal)
   CoA + H2O + NAD+ + O2 + Fatty acyl (C17:iso) coa → Acetyl-CoA + H+ + Hydrogen peroxide + NADH + Fatty acyl (C15:iso) coa  (cytosol)
   Genes: (acox-1.5 or acox-1.1 or acox-1.2 or acox-1.3 or acox-1.4 or F25C8.1 or acox-3 or acox-1.6) and (dhs-28 or maoc-1) and daf-22

13. Beta oxidation of fa15p0iso (peroxisomal)
   3 CoA + 3 H2O + 3 NAD+ + 3 O2 + Fatty acyl (C15:iso) coa → 3 Acetyl-CoA + 3 H+ + 3 Hydrogen peroxide + 3 NADH + Fatty acyl (C9:iso) coa  (cytosol)
   Genes: (acox-1.5 or acox-1.1 or acox-1.2 or acox-1.3 or acox-1.4 or F25C8.1 or acox-3 or acox-1.6) and (dhs-28 or maoc-1) and daf-22

14. Beta oxidation of fa19c11 (peroxisomal)
   CoA + H2O + NAD+ + O2 + cis-11,12-methyleneoctadecanoyl coa → Acetyl-CoA + H+ + Hydrogen peroxide + NADH + cis-9,10-methylenehexadecanoyl coa  (cytosol)
   Genes: (acox-1.5 or acox-1.1 or acox-1.2 or acox-1.3 or acox-1.4 or F25C8.1 or acox-3 or acox-1.6) and (dhs-28 or maoc-1) and daf-22

15. Beta oxidation of fa17c9 (peroxisomal)
   3 CoA + 3 H2O + 3 NAD+ + 3 O2 + cis-9,10-methylenehexadecanoyl coa → 3 Acetyl-CoA + 3 H+ + 3 Hydrogen peroxide + 3 NADH + cis-3,4-methylenedecanoyl coa  (cytosol)
   Genes: (acox-1.5 or acox-1.1 or acox-1.2 or acox-1.3 or acox-1.4 or F25C8.1 or acox-3 or acox-1.6) and (dhs-28 or maoc-1) and daf-22

16. beta oxidation of very long chain fatty acid
   3 CoA + 3 H2O + 3 NAD+ + 3 O2 + Fatty acyl (C24:0) coa → 3 Acetyl-CoA + 3 H+ + 3 Hydrogen peroxide + 3 NADH + Stearoyl-CoA (n-C18:0CoA)  (cytosol)
   Genes: (acox-1.5 or acox-1.1 or acox-1.2 or acox-1.3 or acox-1.4 or F25C8.1 or acox-3 or acox-1.6) and (dhs-28 or maoc-1) and daf-22

17. Beta oxidation of stcoa (peroxisomal)
   CoA + H2O + NAD+ + O2 + Stearoyl-CoA (n-C18:0CoA) → Acetyl-CoA + H+ + Hydrogen peroxide + NADH + Palmitoyl-CoA (n-C16:0CoA)  (cytosol)
   Genes: (acox-1.5 or acox-1.1 or acox-1.2 or acox-1.3 or acox-1.4 or F25C8.1 or acox-3 or acox-1.6) and (dhs-28 or maoc-1) and daf-22

18. Palmitoyl-CoA oxidase
   O2 + Palmitoyl-CoA (n-C16:0CoA) → Hydrogen peroxide + trans-Hexadec-2-enoyl-CoA  (cytosol)
   Genes: acox-1.5 or acox-1.1 or acox-1.2 or acox-1.3 or acox-1.4 or F25C8.1 or acox-3 or acox-1.6

19. peroxisomal multifunctional enzyme type 2 (acting on hdd2coa)
   trans-Hexadec-2-enoyl-CoA + H2O + NAD+ → 3-Oxohexadecanoyl-CoA + H+ + NADH  (cytosol)
   Genes: dhs-28 or maoc-1

20. myristoyl-CoA:acetylCoA C-myristoyltransferase
   3-Oxohexadecanoyl-CoA + CoA → Acetyl-CoA + Tetradecanoyl-CoA (n-C14:0CoA)  (cytosol)
   Genes: daf-22

21. Tetradecanoyl-CoA oxidase
   O2 + Tetradecanoyl-CoA (n-C14:0CoA) → Hydrogen peroxide + trans-Tetradec-2-enoyl-CoA  (cytosol)
   Genes: acox-1.5 or acox-1.1 or acox-1.2 or acox-1.3 or acox-1.4 or F25C8.1 or acox-3 or acox-1.6

22. peroxisomal multifunctional enzyme type 2 (acting on td2coa)
   trans-Tetradec-2-enoyl-CoA + H2O + NAD+ → 3-Oxotetradecanoyl-CoA + H+ + NADH  (cytosol)
   Genes: dhs-28 or maoc-1

23. Lauroyl-CoA:acetyl-CoA C-acyltransferase
   3-Oxotetradecanoyl-CoA + CoA → Acetyl-CoA + Dodecanoyl-CoA (n-C12:0CoA)  (cytosol)
   Genes: daf-22

24. Lauroyl-CoA oxidase
   O2 + Dodecanoyl-CoA (n-C12:0CoA) → Hydrogen peroxide + trans-Dodec-2-enoyl-CoA  (cytosol)
   Genes: acox-1.5 or acox-1.1 or acox-1.2 or acox-1.3 or acox-1.4 or F25C8.1 or acox-3 or acox-1.6

25. peroxisomal multifunctional enzyme type 2 (acting on dd2coa)
   trans-Dodec-2-enoyl-CoA + H2O + NAD+ → 3-Oxododecanoyl-CoA + H+ + NADH  (cytosol)
   Genes: dhs-28 or maoc-1

26. Decanoyl-CoA:acetyl-CoA C-acyltransferase
   3-Oxododecanoyl-CoA + CoA → Acetyl-CoA + Decanoyl-CoA (n-C10:0CoA)  (cytosol)
   Genes: daf-22

27. Decanoyl-CoA oxidase
   O2 + Decanoyl-CoA (n-C10:0CoA) → Hydrogen peroxide + trans-Dec-2-enoyl-CoA  (cytosol)
   Genes: acox-1.5 or acox-1.1 or acox-1.2 or acox-1.3 or acox-1.4 or F25C8.1 or acox-3 or acox-1.6

28. peroxisomal multifunctional enzyme type 2 (acting on dc2coa)
   trans-Dec-2-enoyl-CoA + H2O + NAD+ → 3-Oxodecanoyl-CoA + H+ + NADH  (cytosol)
   Genes: dhs-28 or maoc-1

29. Octanoyl-CoA:acetyl-CoA C-acyltransferase
   3-Oxodecanoyl-CoA + CoA → Acetyl-CoA + Octanoyl-CoA (n-C8:0CoA)  (cytosol)
   Genes: daf-22